sporopollenin precursors biosynthesis (MetaCyc pathway)

20 reactions in ModelSEED biochemistry, ordered through shared intermediates.

1. H2O + Palmitoyl-CoA => CoA + H+ + Palmitate
  Palmitoyl-CoA hydrolase, rxn00943; EC 3.1.2.2, 3.1.2.22; dG'0 -6.7 +/- 1.5 kcal/mol (dGPredictor)
2. O2 + Palmitate + Reduced flavin <=> H2O + Flavin
  unnamed reaction, rxn46340
3. H2O + Lauroyl-CoA => CoA + H+ + ddca
  lauroyl-CoA hydrolase, rxn08440; EC 3.1.2.2; dG'0 -6.7 +/- 1.5 kcal/mol (dGPredictor)
4. O2 + ddca + Reduced flavin <=> H2O + H+ + Flavin + 7-hydroxydodecanoate
  unnamed reaction, rxn45752; EC 1.14.14.130
5. ATP + CoA + 7-hydroxydodecanoate <=> PPi + AMP + 7-hydroxydodecanoyl-CoA
  butanoate:CoA ligase (AMP-forming), rxn42506; dG'0 -3.2 +/- 1.6 kcal/mol (dGPredictor)
6. 3 H+ + 3 Malonyl-CoA + 7-hydroxydodecanoyl-CoA <=> 4 CoA + 3 CO2 + 2-(8-hydroxy-2-oxotridecyl)-6-oxopyran-4-olate
  unnamed reaction, rxn44956
7. NADP + 2-(2,8-dihydroxytridecyl)-6-oxopyran-4-olate <=> NADPH + H+ + 2-(8-hydroxy-2-oxotridecyl)-6-oxopyran-4-olate
  unnamed reaction, rxn43125; dG'0 6.3 +/- 0.3 kcal/mol (eQuilibrator)
8. H2O + strcoa => CoA + H+ + ocdca
  Stearoyl-CoA hydrolase, rxn08444; EC 3.1.2.2; dG'0 -6.7 +/- 1.5 kcal/mol (dGPredictor)
9. O2 + ocdca + Reduced flavin <=> H2O + H+ + Flavin + 18-hydroxyoctadecanoate
  unnamed reaction, rxn40915; EC 1.14.14.80
10. ATP + CoA + 18-hydroxyoctadecanoate <=> PPi + AMP + 18-hydroxy-octadecanoyl-CoA
  unnamed reaction, rxn43195; dG'0 -3.2 +/- 1.6 kcal/mol (dGPredictor)
11. 2 NADPH + 2 H+ + 18-hydroxy-octadecanoyl-CoA <=> 2 NADP + CoA + 1,18-octadecane-diol
  unnamed reaction, rxn42300; dG'0 -5.3 +/- 0.6 kcal/mol (eQuilibrator)
12. H2O + cis-octadec-9-enoyl-coa => CoA + H+ + Oleate
  RXN-9666.c, rxn12329; EC 3.1.2.-, 3.1.2.2; dG'0 -6.7 +/- 1.5 kcal/mol (dGPredictor)
13. O2 + Oleate + Reduced flavin <=> H2O + H+ + Flavin + 18-Hydroxyoleate
  unnamed reaction, rxn45081
14. ATP + CoA + 18-Hydroxyoleate <=> PPi + AMP + (9Z)-18-hydroxyoctadec-9-enoyl-CoA
  unnamed reaction, rxn44245; dG'0 -3.2 +/- 1.6 kcal/mol (dGPredictor)
15. 2 NADPH + 2 H+ + (9Z)-18-hydroxyoctadec-9-enoyl-CoA <=> 2 NADP + CoA + (9Z)-octadec-9-ene-1,18-diol
  unnamed reaction, rxn44841; dG'0 -5.3 +/- 0.6 kcal/mol (eQuilibrator)
16. 2 NADPH + O2 + Fatty-Acids <=> H2O + 2 NADP + IN-CHAIN-HYDROXY-FATTY-ACID
  RXN-12186.c, rxn22512
17. ATP + CoA + IN-CHAIN-HYDROXY-FATTY-ACID <=> PPi + AMP + HYDROXY-ACYL-COA
  butanoate:CoA ligase (AMP-forming), rxn22510; EC 6.2.1.-
18. ATP + CoA + 16-Hydroxypalmitate <=> PPi + AMP + 16-hydroxy-hexadecanoyl-CoA
  unnamed reaction, rxn42755; dG'0 -3.2 +/- 1.6 kcal/mol (dGPredictor)
19. 2 NADPH + 2 H+ + 16-hydroxy-hexadecanoyl-CoA <=> 2 NADP + CoA + 1,16-hexadecandiol
  unnamed reaction, rxn46087; dG'0 -5.3 +/- 0.6 kcal/mol (eQuilibrator)
20. 2 NADPH + 2 H+ + 7-hydroxydodecanoyl-CoA <=> 2 NADP + CoA + dodecane-1,7-diol
  unnamed reaction, rxn47988; dG'0 -5.3 +/- 0.6 kcal/mol (eQuilibrator)

Classes: Cell Structure Biosynthesis; Metabolic Clusters

Contained in: Plant Cell Structures